1-deoxy-D-xylulose 5-phosphate biosynthesis in Methylacidiphilum infernorum (isolate V4) (Methylokorus infernorum (strain V4))

Class: Metabolic intermediate biosynthesis

Sub-pathway: 1-deoxy-D-xylulose 5-phosphate from D-glyceraldehyde 3-phosphate and pyruvate
Step 1 of 1: 1-deoxy-D-xylulose-5-phosphate synthase, gene dxs (Minf_1537), UniProt B3DW88, EC 2.2.1.7
  D-glyceraldehyde 3-phosphate + pyruvate + H(+) = 1-deoxy-D-xylulose 5-phosphate + CO2 [RHEA:12605]
  Cofactors: Mg(2+), thiamine diphosphate
  Evidence for the pathway: by sequence model
